MNXR114685: reaction in the MetaNetX namespace

Reaction: 3,6,7,8-Tetrahydroxy-2-naphthoate (MNXM164201) = 3-Hydroxy-6,7,8-trimethoxy-2-naphthoate (MNXM164235)
Not balanced or not checked.
Compounds:
- 3,6,7,8-Tetrahydroxy-2-naphthoate (MNXM164201; keggC:C21321), C11H8O6, charge 0, SMILES O=C(O)C1=CC2=C(O)C(O)=C(O)C=C2C=C1O
- 3-Hydroxy-6,7,8-trimethoxy-2-naphthoate (MNXM164235; chebi:190259), C14H14O6, charge 0, SMILES COC1=C(OC)C(OC)=C2C=C(C(=O)O)C(O)=CC2=C1
EC numbers: 2.1.1.-

The same reaction in each source database:
- KEGG R11388: 3,6,7,8-Tetrahydroxy-2-naphthoate <=> 3-Hydroxy-6,7,8-trimethoxy-2-naphthoate
